# Urofollitropin (USAN/INN)
KEGG drug D06269
Also called: Bravelle (TN)

Efficacy
  Follicle stimulating hormone receptor agonist

Targets
  FSHR

Pathways of the targets
  Neuroactive ligand-receptor interaction (hsa04080)
  Ovarian steroidogenesis (hsa04913)

Classification
  Anatomical Therapeutic Chemical (ATC) classification > G GENITO URINARY SYSTEM AND SEX HORMONES > G03 SEX HORMONES AND MODULATORS OF THE GENITAL SYSTEM > G03G GONADOTROPINS AND OTHER OVULATION STIMULANTS > G03GA Gonadotropins > G03GA04 Urofollitropin
  USP drug classification > Hormonal Agents, Stimulant/Replacement/Modifying (Pituitary) > Urofollitropin
  USP drug classification > Infertility Agents > Urofollitropin
  Target-based classification of drugs > G Protein-coupled receptors > Rhodopsin family > Follicle stimulating hormone > FSHR

Comment
  ATC code: G03GA04

Cross-references
  CAS: 97048-13-0
  PubChem: 47207927
